Acetylthiocholine
Gallus gallus, Comparative Toxicogenomics Database, MeSH D000122

Interactions in context:
- BCHE protein results in increased hydrolysis of Acetylthiocholine (PMID 26838044)
